# Putative N-acetylgalactosamine permease IIC component 2 (agaW, b3134, UniProt P42905); also called EIIC-Aga', PTS system N-acetylgalactosamine-specific EIIC component 2

Organism: Escherichia coli K-12 MG1655
Location: Cell inner membrane; Multi-pass membrane protein.
General function: Involved in phosphoenolpyruvate-dependent sugar phosphotransferase system
Specific function: The phosphoenolpyruvate-dependent sugar phosphotransferase system (PTS), a major carbohydrate active -transport system, catalyzes the phosphorylation of incoming sugar substrates concomitant with their translocation across the cell membrane. This system is involved in N-acetylgalactosamine transport

## Metabolites
N-Acetyl-b-D-galactosamine

## Gene Ontology
Component: cell part; integral to membrane; intrinsic to membrane; membrane part
Process: carbohydrate transport; establishment of localization; phosphoenolpyruvate-dependent sugar phosphotransferase system; transport

## References
PMID 9278503, PMID 15919996, PMID 8932697